Regulated entity: GORASP1
Type: protein
Organism: Homo sapiens
Identifier: Q9BQQ3
Protein name: Golgi reassembly-stacking protein 1

Curated causal relations that act on it:
- GOLGA2 (Golgin subfamily A member 2) up-regulates the activity of GORASP1 by binding.
  Evidence (PMID 23555793; Homo sapiens): The "cis-golgin tether" is one of the most well-characterized golgin tether complexes. It is composed of the COPI vesicle-associated golgin giantin linked to Golgi membrane-associated GM130 via p115. GM130 is in turn linked to GRASP65 via a PDZ-like domain. GRASP65 is anchored to the Golgi membrane through N-terminal myristoylation as well as through binding to other Golgi proteins [10]. Together, these proteins appear to mediate vesicle tethering at the cis-Golgi membrane.
- GOLGA2 (Golgin subfamily A member 2) stabilizes GORASP1 by binding.
  Evidence (PMID 16489344; Homo sapiens, HeLa cell): Previous studies have implicated the GM130–GRASP65 complex in diverse Golgi functions. Therefore, GM130–GRASP65 interactions are required for Golgi ribbon formation. A surprising clue came from the observation that GM130 was required for stability of GRASP65.
- CASP3 (Caspase-3) up-regulates the activity of GORASP1 by cleavage at Asp390 (LPQLTLPdSLTSAAS).
  Evidence (PMID 17761173): In contrast, Caspase‐3 cleavage of GRASP‐1 releases the C‐terminal fragment, which in turn activates JNK signaling by serving as a scaffold protein
- CASP3 (Caspase-3) destabilizes GORASP1 by cleavage at Asp372 (EFEVSFLdSPGAQAQ), Asp390 (LPQLTLPdSLTSAAS), Asp317 (VSGISLLdNSNASVW).
  Evidence (PMID 11815631; Homo sapiens, HeLa cell): Together, our results strongly suggest GRASP65 is a specific substrate for caspase-3. This suggests that GRASP65 cleavage is required for fragmentation of the Golgi ribbon during apoptosis.  we analyzed the sequence in this region and identified three potential cleavage sites as SLLD320S, SFPD375S, and TLPD393G mutation of all three aspartic acid residues completely blocked cleavage
- CDK1 (Cyclin-dependent kinase 1) down-regulates the activity of GORASP1 by phosphorylation at Ser274 (DPLPGPGsPSHSAPD).
  Evidence (PMID 15834132; Rattus norvegicus, NRK cell): Here we show that GRASP65 is phosphorylated on serine 277 in interphase cells, and this is strongly enhanced in response to the addition of serum or epidermal growth factor. This is directly mediated by ERK suggesting that GRASP65 has some role in growth factor signal transduction. Phosphorylation of Ser-277 is also dramatically increased during mitosis, however this is mediated by Cdk1 and not by ERK. These results argue against Ser-277 phosphorylation alone causing the dissolution of GRASP65 oligomers and cisternal unstacking, although it may make a significant contribution to these events.
- CyclinB/CDK1 (complex: CDK1, CCNB1) down-regulates the activity of GORASP1 by phosphorylation at Ser373 (FEVSFLDsPGAQAQA).
  Evidence (PMID 15678101; Rattus norvegicus): The pS376 antibody gave the strongest staining when Golgi apparatus fragmentation is initiated during prophase and in metaphase when it has become converted into a haze of small vesicles and some larger tubulovesicular remnants (Figure 4A). Therefore, GRASP65, like GM130, is phosphorylated in mitotic entry on Cdk1–cyclin B sites during the period when the Golgi apparatus is fragmented.
- ERK1/2 (protein family: MAPK3, MAPK1) down-regulates the activity of GORASP1 by phosphorylation at Ser274 (DPLPGPGsPSHSAPD).
  Evidence (PMID 18762583; Rattus norvegicus): Supporting the conclusion that phosphorylation of GRASP65 at Ser277 by ERK is critical for Golgi polarization. We have demonstrated a closely integrated mechanism in which Golgi remodeling by phosphorylation of GRASP65 acts as a negative regulator of Golgi and, surprisingly, centrosome orientation. Our data indicate that ERK phosphorylates GRASP65 in interphase cells, resulting in the loss of GRASP65 oligomerization and causing subsequent Golgi cisternal unstacking.
- MAPK1 (Mitogen-activated protein kinase 1) down-regulates the activity of GORASP1 by phosphorylation at Ser274 (DPLPGPGsPSHSAPD).
  Evidence (PMID 15834132; Rattus norvegicus, NRK cell): Here we show that GRASP65 is phosphorylated on serine 277 in interphase cells, and this is strongly enhanced in response to the addition of serum or epidermal growth factor. This is directly mediated by ERK suggesting that GRASP65 has some role in growth factor signal transduction. These results argue against Ser-277 phosphorylation alone causing the dissolution of GRASP65 oligomers and cisternal unstacking, although it may make a significant contribution to these events.
- PLK1 (Serine/threonine-protein kinase PLK1) down-regulates the quantity of GORASP1 by phosphorylation.
  Evidence (PMID 20214750; Homo sapiens): As GRASP65 is a substrate of cdc2 and polo-like kinase, manipulation of GRASP65 level may affect the localization and activity of these kinases in cell cycle progression, as suggested by a previous study ( ). During mitosis, GRASP65 is phosphorylated by two mitotic kinases, cdc2 and polo-like kinase (plk), which leads to GRASP65 deoligomerization and thus Golgi unstacking ( xref , xref ).